Pathway figure: Flaxseed (Linum usitatissimum) Modulates Oxytocin Signaling Pathway via CALM3-mediated Calcium Signaling: A Protein-protein Interaction Network and Functional Enrichment Analysis
Paper: Flaxseed (Linum usitatissimum) Modulates Oxytocin Signaling Pathway via CALM3-mediated Calcium Signaling: A Protein-protein Interaction Network and Functional Enrichment Analysis. Hajar Sadat Sadeghi, et al. Basic Clin Neurosci. 2025 Nov;16(6). PMC13228112, F4
Possible Homo sapiens genes, matched automatically to the figure's text: PLCB3, PLCB2, ADCY3, ADCY6, ADCY9, CACNB2, GNA13, GUCY1A2, CACNB3, CAMK4, OXTR, PRKAG2, PRKAB1, ROCK2, ADCY4, ROCK1, GNA12, CACNB4, KCNJ5, PIK3R5, CAMK1, NPR1, CDKN1A, CACNG6, CACNA2D1, MYL9, PLA2G4A, PRKAG1, PPP1R12C, PRKAB2, CD38, MYL6B, PLA2G4C, PRKAA1, PLA2G4B, PRKAG3, PLA2G4F, CACNG2, KCNJ9, JMJD7-PLA2G4B, PLA2G4E, KCNJ12, ELK1, PLA2G4D, CACNG7, NPR2, KCNJ14, PTGS2, NOS3, ADCY2, ITPR2, ITPR3, PPP1CA, CACNA1S, PRKAA2, ADCY5, PLCB1, GNAS, GUCY1A1, RYR1, RYR2, ITPR1, CACNA1F, ADCY1, GNAI1, KCNJ18, CACNG3, CACNA1D, CACNA2D3, SRC, PPP1CC, ACTB, PRKCB, KCNJ4, CAMK1G, KCNJ3, KCNJ6, TRPM2, RHOA, HRAS, PPP1CB, CAMK2B, KCNJ2, PPP3CB, NPPA, PPP3CA, MAPK1, RYR3, FOS, MYL6, RGS2, GNAQ, OXT, EEF2K, PPP3CC, JUN, CCND1, NFATC3, MAP2K1, EGFR, KRAS, CAMKK2, NFATC2, MYLK2, MAPK3, MYLK, PPP3R2, NRAS, MYLK3, PPP3R1, CALML6, CALML4, RAF1, CAMK2A, ACTG1, RCAN1, CALM3, EEF2, MYLK4, PIK3CG, CALML3, PRKCA, MAPK7, CACNA1C, MAP2K2

Caption: A) The PPIs network of the OXT pathway: The yellow nodes represent the common genes with flaxseed, the red nodes represent the first neighbors of CALM3, the hub nodes are in a diamond shape, and the bottlenecks are rectangular; B) This network illustrates the functional enrichment of biological pathways derived from genes modulated by flaxseed, constructed using the ClueGO plugin: Each node represents a significantly enriched pathway. Edges indicate gene overlap between pathways, highlighting potential mechanistic crosstalk. The green cluster, anchored by the core gene NFATC4, highlights pathways associated with the regulation of chromatin binding and modulation of synaptic signaling. The dark blue cluster, dominated by CALM3, centers on activating adenylate cyclase activity and calcium-mediated signal transduction. A light blue cluster, merging with dark blue elements and linked by RAF1, underscores the involvement of MAPK and RAS signaling cascades, pointing to flaxseed’s potential influence on cell proliferation and survival mechanisms. The light cyan cluster, anchored by interleukin-11 (IL11), which also reflects involvement in inflammatory and cytokine-mediated pathways, including the IL11 signaling pathway and angiotensin II receptor type 1 pathway
